# DU 122290
KEGG compound C11709

Properties:
Formula: C19H26N2O3S
Exact mass: 362.1664
Mol weight: 362.49

Cross-references:
PubChem: 13874
ChEBI: 4303
NIKKAJI: J499.700J
